prolyl 3-hydroxylase /prolyl 3,4-dihydroxylase
KEGG ortholog K24029
Symbol: OGFOD1, TPA1
EC: 1.14.11.-

## Functional classification
* KEGG Orthology (KO) > Not Included in Pathway or Brite > Unclassified: metabolism > Enzymes with EC numbers

## Genes in model organisms
* Homo sapiens (human): OGFOD1
* Mus musculus (house mouse): Ogfod1
* Drosophila melanogaster (fruit fly): sud1
* Caenorhabditis elegans (nematode): C17G10.1
* Saccharomyces cerevisiae (budding yeast): TPA1
* Rattus norvegicus (rat): Ogfod1
* Danio rerio (zebrafish): ogfod1
* Schizosaccharomyces pombe (fission yeast): ofd1

## Cross-references
* COG: COG3751

## References
* Singleton RS et al. OGFOD1 catalyzes prolyl hydroxylation of RPS23 and is involved in translation control and stress granule formation. Proc Natl Acad Sci U S A 111:4031-6 (2014) doi:10.1073/pnas.1314482111
* Loenarz C et al. Hydroxylation of the eukaryotic ribosomal decoding center affects translational accuracy. Proc Natl Acad Sci U S A 111:4019-24 (2014) doi:10.1073/pnas.1311750111
